The DUF2085 Domain-containing Protein (DUF2085) Family (TC 9.B.347)
============================================================

Transporter Classification Database family. Class 9: Incompletely Characterized Transport Systems; subclass 9.B: Putative transport proteins.

The DUF2085 Domain-containing Protein (DUF2085) Family

The DUF 2085 proteins are usually smal 4 TMS proteins of about 140 - 160 aas without hydrophilic regions, but members can have 2, 3 or 5 TMSs. The smaller proteins may be fragments, and the 5 TMS proteins have a small hydrophobic peak at their N-termini followed by the 2 + 2 TMS pattern. The dominant 4 TMSs often occur in a 2 + 2 TMS arrangement and may contain a duplication of the basic 2 TMS segment. However others have 4 TMSs in a 1 + 3 TMS arrangement. These proteins show limited sequence similarity with the transmembrane domain of HDIG domain-containing hydrolases of TC family 9.B.28.